Relations of Homo sapiens RFPL1S in Comparative Toxicogenomics Database, through Pathway Commons

RFPL1S is affected by benzo[a]pyrene [PMID 21714911, 27901495]; entinostat [PMID 27188386]; fulvestrant [PMID 31601247]; valproic acid [PMID 23179753, 24383497, 27188386].